8 reactions in ModelSEED biochemistry, ordered through shared intermediates.

1. RXN-12161.c (rxn22484): ATP + CoA + ABEE <=> ADP + Phosphate + PABA -CoA. dG'0 0.7 +/- 0.4 kcal/mol (eQuilibrator)
2. unnamed reaction (rxn40496): 28 NADPH + 47 H+ + 15 Malonyl-CoA + PABA -CoA => 16 H2O + 28 NADP + 20 CoA + 15 CO2 + candicinolide
3. unnamed reaction (rxn46047): 3 O2 + 5 H+ + 6 Reduced-ferredoxins + candicinolide <=> 4 H2O + 6 Oxidized-ferredoxins + 18-carboxy candicinolide
4. unnamed reaction (rxn40840): O2 + Donor-H2 + 18-carboxy candicinolide <=> H2O + Acceptor + demycosaminyl-candicidin D
5. unnamed reaction (rxn42549): demycosaminyl-candicidin D + GDP-mycosamine <=> GDP + H+ + FR-008-III. dG'0 -2.4 +/- 0.6 kcal/mol (eQuilibrator)
6. RXN-12162.c (rxn22485): FR-008-III => PABA -CoA
7. RXN0-5055.c (rxn26091): Acetyl-CoA + Carboxybiotin-BCCP <=> Malonyl-CoA + BCCP-dimers. EC 6.4.1.2
8. unnamed reaction (rxn46671): Acetyl-CoA + carboxybiotin-L-lysine-in-BCCP-dimers <=> Malonyl-CoA + biotin-L-lysine-in-BCCP-dimers. EC 2.1.3.15

These steps belong to the MetaCyc pathway candicidin biosynthesis.
Classes: Antibiotic Biosynthesis; Secondary Metabolite Biosynthesis
Contained in: superpathway of candicidin biosynthesis